SynGO synapse annotation of Chrna6
Organism: Mus musculus
Type: Gene Ontology causal activity model
Rationale: Fig.3: "The effect of 3 μm nicotine on DA release was reduced by half in both α4-/- and α6-/- animals (compared with α4+/+ and α6+/+ animals, respectively) and completely abolished in α4-/-α6-/- or β2-/- animals (Fig. 3A).". Experimental description: ".... reduced the effect of 3 μm nicotine on DA release by 50% in α4+/+ or α6+/+ mice whole striatum ..."
Gene products: Chrna6

Annotated activities:
1. activity of Chrna6 [PMID 12944511]
   part of: presynaptic modulation of chemical synaptic transmission (occurs in dopaminergic synapse (part of striatum)) [PMID 12944511]